Pathway figure: Schematic diagram showing mitochondrial apoptosome mediated pathway of apoptosis
Paper: Navigating the cholesterol maze: Key insights on use of statins in neurodegenerative disorders. Jun Han Kuan, et al. Neuroprotection. 2026 Mar;4(1). PMC13097634, F2

Caption: Schematic diagram showing mitochondrial apoptosome mediated pathway of apoptosis. Apaf‐1, apoptosis‐inducing factor‐1; Ask1, apoptosis signal‐regulating kinase; BAK, BCL‐2 antagonist killer 1; BAX, BCL‐2‐associated X protein; BCL‐2, B‐cell lymphoma 2; BCL‐xL, B‐cell lymphoma‐extra large; BH3, BCL‐2 homology domain 3; JNK, c‐Jun N‐terminal kinase; MCL‐1, Myeloid cell leukemia sequence 1; ROS, reactive oxygen species; Trx, thioredoxin
